Curated chemical-gene interactions, Comparative Toxicogenomics Database
Organism: organism not stated

Effects on cell and tissue processes:
- IGF1 protein affects the reaction [[ST8SIA1 protein affects the abundance of the compound] which results in decreased apoptotic process], in Neurons, Cell Line (PMID 11574545)

Compound: Gangliosides (MeSH D005732)
